Aspartate carbamoyltransferase (gene PYRB, UniProt A7ZEC2, HMDBP12586); also called Aspartate transcarbamylase, ATCase

Organism: Campylobacter concisus 13826
EC: 2.1.3.2
Domains: OTCace (PF00185), OTCace_N (PF02729)

Associated metabolites
Carbamoyl

Pathways
Alanine, aspartate and glutamate metabolism (map00250); Biosynthesis of cofactors (map01240); Pyrimidine metabolism (map00240); UMP biosynthesis via de novo pathway

Gene Ontology
Biological process: cellular amino acid metabolic process; 'de novo' pyrimidine nucleobase biosynthetic process; 'de novo' UMP biosynthetic process
Molecular function: amino acid binding; aspartate carbamoyltransferase activity